Lithium
Gallus gallus, Comparative Toxicogenomics Database, MeSH D008094

Lithium affects the expression of mRNA:
- BCL2 (PMID 18835332)

Lithium results in decreased activity of protein:
- GSK3B (PMID 19932742)
